sulfite oxidation IV (sulfite oxidase)

Organisms with evidence: Arabidopsis thaliana col, Aves, Bos taurus, Gallus gallus, Homo sapiens, Mammalia, Metazoa, Mus musculus, Rattus norvegicus
Source: MetaCyc

Reaction steps:
1. sulfite + oxygen + H2O => hydrogen peroxide + sulfate (EC 1.8.3.1; SULFITE-OXIDASE-RXN)
   enzyme: sulfite oxidase, gene not recorded (protein SO subunit)
   enzyme: sulfite oxidase [Homo sapiens], encoded by SUOX (P51687); cofactors: bis(guanylyl molybdopterin) cofactor, heme b, heme d; located in mitochondrion
   enzyme: sulfite oxidase [Arabidopsis thaliana], encoded by SOX

Genes (2): SUOX, SOX

Identifier: PWY-5326
Pathway class: Sulfite Oxidation
Expected taxonomic range: Viridiplantae; Metazoa
References: PMID 11598126, 16307306, 16407262, 956383, 14956, 16048997, 9242907, 8586770, 15653809

Summary:
Sulfite is generated endogenously by the metabolism of sulfur-containing amino acids such as methionine and cysteine. In addition, sulfite is formed from sulfur dioxide, an environmental pollutant, and is provided exogenously, either as a constituent of certain fruits, or as a preservative in dried fruits, vegetables and wine [PMID 8586770].

Sulfite oxidase (EC 1.8.3.1) is a metallohemoprotein with molybdenum and protoheme as prosthetic groups mainly found in eukaryotes. The enzyme is located in the mitochondrial intermembrane space, and is active mostly in the liver, where it catalyzes the oxidation of sulfite to sulfate. This oxidation is the terminal reaction in the oxidative degradation of the sulfur-containing amino acids cysteine and methionine (see superpathway of methionine salvage and degradation).

The enzyme has been isolated from different sources and exists as a homodimer of molecular weight in the range 101-110 kDa. Each subunit can be proteolytically cleaved into two domains [PMID 14956], the smaller of which contains a b5 cytochrome, while the larger harbors a molybdenum cofactor [PMID 9242907].

Sulfite oxidase deficiency is a lethal genetic disease that results from defects either in the genes encoding proteins involved in molybdenum cofactor biosynthesis or in the sulfite oxidase gene itself [PMID 16048997].

In plants

Sulfite in excess will cause damage to the organism, by breaking disulfide bridges (sulfitolysis), forming metabolic inhibitors such as hydroxysulfonates and interfere with the availability of essential cations required for nutrition [Heber98].

Sulfite oxidation is different in plants and animals. In vertebrates the role of sulfite oxidation lays in the detoxification of sulfite derived from the decomposition of sulfur-containing amino acids. Plants assimilate sulfur by reducing sulfate via sulfite to sulfide to form cysteine. One major point is the different location of sulfite oxidase (SO). The enzyme is found in vertebrates in the mitochondria whereas the plant SO has been localized to the peroxisome [PMID 15653809]. Sulfite oxidation constitutes a converse pathway to sulfate assimilation which has been found in chloroplasts. Therefore, peroxisomal sulfite detoxification solves the problem of having two counteracting pathways in the same cell compartment [PMID 16307306].

In contrast to its animal counterpart SO lacks the heme domain, hence being the only known Mo enzyme that possesses no other redox-active centers [PMID 11598126]. It has been demonstrated that the reaction catalyzed by sulfite oxidase involves the conversion of molecular oxygen into hydrogen peroxide [PMID 16407262].

While sulfite produced during the process of sulfate assimilation is fast converted into sulfide, SO has been discussed to serve as 'safety valve' to detoxify increased levels of sulfite [PMID 16307306] which would be harmful to plants. Under such conditions (high sulfite concentration) the catalase in the peroxisomes is inhibited and excess hydrogen peroxide adds sulfite oxidizing capacities in a non-enzymatically way, hence very likely both enzymatic and non-enzymatic steps are involved in the sulfite oxidation in plants [PMID 16407262].
